Left side:
- L-alpha-aminoacyl-tRNA: GENERIC:19811; reactive part 3'-(L-alpha-aminoacyl)adenylyl residue (CHEBI:232077)
- acetyl-CoA [acetyl-CoA(4−)]: CHEBI:57288; formula C23H34N7O17P3S, charge -4; SMILES CC(=O)SCCNC(=O)CCNC(=O)[C@H](O)C(C)(C)COP(=O)([O-])OP(=O)([O-])OC[C@H]1O[C@@H](n2cnc3c(N)ncnc32)[C@H](O)[C@@H]1OP(=O)([O-])[O-]
Right side:
- N-acetyl-L-alpha-aminoacyl-tRNA: GENERIC:19812; reactive part 3'-(N-acetyl-L-alpha-aminoacyl)adenylyl residue (CHEBI:232070)
- CoA [coenzyme A(4−)]: CHEBI:57287; formula C21H32N7O16P3S, charge -4; SMILES CC(C)(COP(=O)([O-])OP(=O)([O-])OC[C@H]1O[C@@H](n2cnc3c(N)ncnc32)[C@H](O)[C@@H]1OP(=O)([O-])[O-])[C@@H](O)C(=O)NCCC(=O)NCCS
- H(+) [hydron]: CHEBI:15378; formula H, charge 1; SMILES [H+]
Reaction SMILES (left to right): *P(=O)([O-])OC[C@H]1O[C@@H](N2C=NC3=C2N=CN=C3N)[C@H](O)[C@@H]1OC(=O)[C@H]([1*])[NH3+].CC(=O)SCCNC(=O)CCNC(=O)[C@H](O)C(C)(C)COP(=O)([O-])OP(=O)([O-])OC[C@H]1O[C@@H](N2C=NC3=C2N=CN=C3N)[C@H](O)[C@@H]1OP(=O)([O-])[O-]>>*P(=O)([O-])OC[C@H]1O[C@@H](N2C=NC3=C2N=CN=C3N)[C@H](O)[C@@H]1OC(=O)[C@H]([1*])NC(C)=O.CC(C)(COP(=O)([O-])OP(=O)([O-])OC[C@H]1O[C@@H](N2C=NC3=C2N=CN=C3N)[C@H](O)[C@@H]1OP(=O)([O-])[O-])[C@@H](O)C(=O)NCCC(=O)NCCS.[H+]
Status: approved, chemically balanced.

Literature: PMID:29777131

These participants make up RHEA:82059: L-alpha-aminoacyl-tRNA + acetyl-CoA = N-acetyl-L-alpha-aminoacyl-tRNA + CoA + H(+)
General form of 13 reaction(s):
- glycyl-tRNA(Gly) + acetyl-CoA = N-acetylglycyl-tRNA(Gly) + CoA + H(+) (RHEA:81867)
- L-isoleucyl-tRNA(Ile) + acetyl-CoA = N-acetyl-L-isoleucyl-tRNA(Ile) + CoA + H(+) (RHEA:81983)
- L-valyl-tRNA(Val) + acetyl-CoA = N-acetyl-L-valyl-tRNA(Val) + CoA + H(+) (RHEA:81987)
- L-methionyl-tRNA(Met) + acetyl-CoA = N-acetyl-L-methionyl-tRNA(Met) + CoA + H(+) (RHEA:81991)
- L-leucyl-tRNA(Leu) + acetyl-CoA = N-acetyl-L-leucyl-tRNA(Leu) + CoA + H(+) (RHEA:82051)
- L-tryptophyl-tRNA(Trp) + acetyl-CoA = N-acetyl-L-tryptophyl-tRNA(Trp) + CoA (RHEA:82063)
- L-cysteinyl-tRNA(Cys) + acetyl-CoA = N-acetyl-L-cysteinyl-tRNA(Cys) + CoA + H(+) (RHEA:82067)
- L-glutaminyl-tRNA(Gln) + acetyl-CoA = N-acetyl-L-glutaminyl-tRNA(Gln) + CoA + H(+) (RHEA:82071)
- L-seryl-tRNA(Ser) + acetyl-CoA = N-acetyl-L-seryl-tRNA(Ser) + CoA (RHEA:82075)
- L-phenylalanyl-tRNA(Phe) + acetyl-CoA = N-acetyl-L-phenylalanyl-tRNA(Phe) + CoA (RHEA:82079)
- L-alanyl-tRNA(Ala) + acetyl-CoA = N-acetyl-L-alanyl-tRNA(Ala) + CoA + H(+) (RHEA:82083)
- L-asparaginyl-tRNA(Asn) + acetyl-CoA = N-acetyl-L-asparaginyl-tRNA(Asn) + CoA (RHEA:82087)
- L-tyrosyl-tRNA(Tyr) + acetyl-CoA = N-acetyl-L-tyrosyl-tRNA(Tyr) + CoA (RHEA:82091)
